MNXR171757: reaction in the MetaNetX namespace

Reaction: alpha-D-glucosamine 6-phosphate + NADP(+) = 2 H(+) + NADPH + 2-amino-2-deoxy-6-phospho-D-glucono-1,5-lactone
Mass and charge balanced.

The same reaction in each source database:
- Rhea 62088: D-glucosamine 6-phosphate + NADP(+) = 2-amino-2-deoxy-6-phospho-D-glucono-1,5-lactone + NADPH + 2 H(+)
